Tentonin or TMEM150 (TMEM150)
Organism: Homo sapiens
Source: TCDB, family

Members (5):
- DRAM1, DRAM2, TMEM150A, TMEM150B, TMEM150C